MNXR162429: reaction in the MetaNetX namespace

Reaction: NADH (MNXM10) + L-glutamate (MNXM741173) = (S)-1-pyrroline-5-carboxylate (MNXM1105060) + NADP(+) (MNXM5) + 2 H2O (WATER)
Not balanced or not checked.
Compounds:
- NADH (MNXM10; chebi:57945), C21H27N7O14P2, charge -2, SMILES NC(=O)C1=CN([C@@H]2O[C@H](COP(=O)([O-])OP(=O)([O-])OC[C@H]3O[C@@H](N4C=NC5=C4N=CN=C5N)[C@H](O)[C@@H]3O)[C@@H](O)[C@H]2O)C=CC1
- L-glutamate (MNXM741173; chebi:29985), C5H8NO4, charge -1, SMILES [NH3+][C@@H](CCC(=O)[O-])C(=O)[O-]
- (S)-1-pyrroline-5-carboxylate (MNXM1105060; chebi:17388), C5H6NO2, charge -1, SMILES O=C([O-])[C@@H]1CCC=N1
- NADP(+) (MNXM5; chebi:58349), C21H25N7O17P3, charge -3, SMILES NC(=O)C1=CC=C[N+]([C@@H]2O[C@H](COP(=O)([O-])OP(=O)([O-])OC[C@H]3O[C@@H](N4C=NC5=C4N=CN=C5N)[C@H](OP(=O)([O-])[O-])[C@@H]3O)[C@@H](O)[C@H]2O)=C1
- H2O (WATER; mnx:WATER), H2O, charge 0, SMILES [H]O[H]

The same reaction in each source database:
- BiGG PYR5CD2: L-Glutamate + H+ + Nicotinamide adenine dinucleotide - reduced = 1-Pyrroline-5-carboxylate + 2 H2O H2O + Nicotinamide adenine dinucleotide phosphate
